Dopamine-based biosynthetic pathway produces decarboxylated betalains in Chenopodium quinoa
A dopamine-based biosynthetic pathway produces decarboxylated betalains in Chenopodium quinoa. Paula Henarejos-Escudero, et al. Plant Physiol. 2021 Jul;186(3):1473-1486. PMC8260129, F4

Formation of 2,3-seco-dopamine, 4,5-seco-dopamine, 6-decarboxy-muscaflavin, 6-decarboxy-betalamic acid, and dopamine-6-decarboxy-betaxanthin by the activity extradiol dioxygenase using dopamine as substrate.
